Ligand: Scube2
Organism: Mus musculus
Protein name: Signal peptide, CUB and EGF-like domain-containing protein 2

Receptors in cell-cell communication lists:
1. Kdr (Vascular endothelial growth factor receptor 2): listed by ConnectomeDB2025, LIANA mouse consensus; inferred from the human pair; PMID 27834687
2. Cav1 (Caveolin-1): listed by ConnectomeDB2025; inferred from the human pair; PMID 19480626
3. Ptch1 (Protein patched homolog 1): listed by ConnectomeDB2025; inferred from the human pair; PMID 19480626